Relations of Homo sapiens OR52N4 in Comparative Toxicogenomics Database, through Pathway Commons
This database curates links between chemicals and genes. Its gene-to-gene pairs are inferred by rule, often only because both genes are linked to the same chemical, so the cited papers may not show a direct effect.

OR52N4 is affected by CGP 52608 [PMID 28238834]; ethylparaben [PMID 37690743]; paracetamol [PMID 22230336].
OR52N4 is in a complex with RORA.